A KEGG ortholog group

[Diseases]
  Myofibrillar myopathies (H00595)
  Cataract (H01202)
  Osteo-oto-hepato-enteric syndrome (H02762)

[Functional classification]
  KEGG Orthology (KO) > Brite Hierarchies > Protein families: genetic information processing > Chaperones and folding catalysts
  Chaperones and folding catalysts > Other chaperones and cochaperones > Others

Name of this ortholog: protein unc-45
KEGG ortholog K21991
Symbol: UNC45

[Genes in model organisms]
  Homo sapiens (human): UNC45B, UNC45A
  Mus musculus (house mouse): Unc45a, Unc45b
  Drosophila melanogaster (fruit fly): unc-45
  Caenorhabditis elegans (nematode): unc-45
  Saccharomyces cerevisiae (budding yeast): SHE4
  Rattus norvegicus (rat): Unc45b, Unc45a
  Danio rerio (zebrafish): unc45b
  Schizosaccharomyces pombe (fission yeast): rng3

[Cross-references]
  GO: 0051879

[References]
  Price MG et al. Two mammalian UNC-45 isoforms are related to distinct cytoskeletal and muscle-specific functions. J Cell Sci 115:4013-23 (2002) doi:10.1242/jcs.00108
